Target family: GABA turnover
Class: enzyme

Members:
Glutamic acid decarboxylase 1: GAD1 (glutamate decarboxylase 1)
Glutamic acid decarboxylase 2: GAD2 (glutamate decarboxylase 2)
aldehyde dehydrogenase 9 family member A1: ALDH9A1 (aldehyde dehydrogenase 9 family member A1)
4-aminobutyrate aminotransferase: ABAT (4-aminobutyrate aminotransferase)
aldehyde dehydrogenase 5 family member A1: ALDH5A1 (aldehyde dehydrogenase 5 family member A1)